MNXR120366: reaction in the MetaNetX namespace

Reaction: NADH = 1,6-dihydro-beta-NAD
Mass and charge balanced.

The same reaction in each source database:
- MetaCyc RXN-16767: NADH = 1,6-dihydro-beta-NAD
- ModelSEED rxn40753: NADH = 1,6-dihydro-beta-NAD
